Organism: Homo sapiens

Ligands in cell-cell communication lists:
Cholic acid: listed by MEBOCOST, MetaLinksDB; metabolite receptor; metabolite activation; metabolite binding; score 966
Deoxycholic acid: listed by MEBOCOST, MetaLinksDB; metabolite receptor; metabolite activation; metabolite binding; score 957
Lithocholic acid: listed by MEBOCOST, MetaLinksDB; metabolite receptor; metabolite activation; metabolite binding; score 971; PMID 26567894, 29290621, 27765751
5a-Pregnane-3,20-dione: listed by MetaLinksDB; metabolite binding; score 403
ADCYAP1 (Pituitary adenylate cyclase-activating polypeptide): listed by NicheNet v1; predicted
ADM (Pro-adrenomedullin): listed by NicheNet v1; predicted
ADM2 (Protein ADM2): listed by NicheNet v1; predicted
AVP (Vasopressin-neurophysin 2-copeptin): listed by NicheNet v1; predicted
Betulinic acid: listed by MetaLinksDB; metabolite binding; score 392
CALCA (Calcitonin gene-related peptide 1): listed by NicheNet v1; predicted
CALCB (Calcitonin gene-related peptide 2): listed by NicheNet v1; predicted
CGA (Glycoprotein hormones alpha chain): listed by NicheNet v1; predicted
CRH (Corticotropin-releasing hormone): listed by NicheNet v1; predicted
Chenodeoxycholic acid: listed by MetaLinksDB; metabolite activation; metabolite binding; score 963
FSHB (Follitropin subunit beta): listed by NicheNet v1; predicted
GCG (Pro-glucagon): listed by NicheNet v1; predicted
GHRH (Somatoliberin): listed by NicheNet v1; predicted
GIP (Gastric inhibitory polypeptide): listed by NicheNet v1; predicted
IAPP (Islet amyloid polypeptide): listed by NicheNet v1; predicted
INSL3 (Insulin-like 3): listed by NicheNet v1; predicted
LHB (Lutropin subunit beta): listed by NicheNet v1; predicted
Lithocholic acid glycine conjugate: listed by MetaLinksDB; metabolite binding; score 328
Lithocholyltaurine: listed by MetaLinksDB; metabolite binding; score 479
Oleanolic acid: listed by MetaLinksDB; metabolite binding; score 333
POMC (Pro-opiomelanocortin): listed by NicheNet v1; predicted
PTH (Parathyroid hormone): listed by NicheNet v1; predicted
PTHLH (Parathyroid hormone-related protein): listed by NicheNet v1; predicted
Pregnanediol: listed by MetaLinksDB; metabolite binding; score 304
RLN1 (Prorelaxin H1): listed by NicheNet v1; predicted
RLN2 (Prorelaxin H2): listed by NicheNet v1; predicted
RLN3 (Relaxin-3): listed by NicheNet v1; predicted
SCT (Secretin): listed by NicheNet v1; predicted
TSHB (Thyrotropin subunit beta): listed by NicheNet v1; predicted
Taurodeoxycholic acid: listed by MetaLinksDB; metabolite binding; score 315
Ursolic acid: listed by MetaLinksDB; metabolite binding; score 294
VIP (VIP peptides): listed by NicheNet v1; predicted

Receptor: GPBAR1
Protein name: G protein-coupled bile acid receptor 1